Carm1, coactivator-associated arginine methyltransferase 1 (Mus musculus)
============================================================

Lipid-related gene in the LIPID MAPS Proteome Database (LMP005596). Gene ID 59035. UniProt Q9WVG6.

Synonyms: Prmt4
Alternate names: histone-arginine methyltransferase CARM1; protein arginine methyltransferase; protein arginine N-methyltransferase 4
Map Location: 9 A4 9
EC Number: 2.1.1.-
Catalytic Activity: S-adenosyl-L-methionine + arginine-[histone] = S-adenosyl-L-homocysteine + N(omega)-methyl-arginine-[histone]. {ECO:0000269 PubMed:11341840, ECO:0000269 PubMed:17882261, ECO:0000269 PubMed:19843527, ECO:0000269 PubMed:19897492, ECO:0000269 PubMed:21138967}.
Disruption Phenotype: Neonatal lethality. The lungs of neonates do not inflate and they do not breathe. The same neonate lethality is observed with mutants that produce CARM1 protein without enzyme activity. Embryos are distinctly smaller at 18.5 dpc. They show reduced lipid accumulation in brown adipose tissue and reduced amounts of brown adipose tissue. Thymocyte differentiation is blocked at an early stage. Mutants display complete loss of protein methylation of the CARM1 substrates PABPC1 and EP300/P300. {ECO:0000269 PubMed:12756295, ECO:0000269 PubMed:18188184, ECO:0000269 PubMed:19897492}.
Enzyme Regulation: Methylation of H3R17 (H3R17me) by CARM1 is stimulated by preacetylation of H3 'Lys-18' (H3K18ac) H3 'Lys-23' (H3K23ac) by EP300 and blocked by citrullination of H3 'Arg-17' (H3R17ci) by PADI4. {ECO:0000269 PubMed:17882261}.
Function: Methylates (mono- and asymmetric dimethylation) the guanidino nitrogens of arginyl residues in several proteins involved in DNA packaging, transcription regulation, pre-mRNA splicing, and mRNA stability. Recruited to promoters upon gene activation together with histone acetyltransferases from EP300/P300 and p160 families, methylates histone H3 at 'Arg-17' (H3R17me), forming mainly asymmetric dimethylarginine (H3R17me2a), leading to activates transcription via chromatin remodeling. During nuclear hormone receptor activation and TCF7L2/TCF4 activation, acts synergically with EP300/P300 and either one of the p160 histone acetyltransferases NCOA1/SRC1, NCOA2/GRIP1 and NCOA3/ACTR or CTNNB1/beta-catenin to activate transcription. During myogenic transcriptional activation, acts together with NCOA3/ACTR as a coactivator for MEF2C. During monocyte inflammatory stimulation, acts together with EP300/P300 as a coactivator for NF-kappa-B. Acts as coactivator for PPARG, promotes adipocyte differentiation and the accumulation of brown fat tissue. Plays a role in the regulation of pre-mRNA alternative splicing by methylation of splicing factors. Also seems to be involved in p53/TP53 transcriptional activation. Methylates EP300/P300, both at 'Arg-2142', which may loosen its interaction with NCOA2/GRIP1, and at 'Arg-580' and 'Arg-604' in the KIX domain, which impairs its interaction with CREB and inhibits CREB- dependent transcriptional activation. Also methylates arginine residues in RNA-binding proteins PABPC1, ELAVL1 and ELAV4, which may affect their mRNA-stabilizing properties and the half-life of their target mRNAs. {ECO:0000269 PubMed:10381882, ECO:0000269 PubMed:11341840, ECO:0000269 PubMed:11701890, ECO:0000269 PubMed:11713257, ECO:0000269 PubMed:11983685, ECO:0000269 PubMed:11997499, ECO:0000269 PubMed:12756295, ECO:0000269 PubMed:14966289, ECO:0000269 PubMed:15186775, ECO:0000269 PubMed:15616592, ECO:0000269 PubMed:16322096, ECO:0000269 PubMed:17218272, ECO:0000269 PubMed:17882261, ECO:0000269 PubMed:18188184, ECO:0000269 PubMed:19843527, ECO:0000269 PubMed:19897492, ECO:0000269 PubMed:21138967}.
Ptm: Auto-methylated on Arg-551. Methylation enhances transcription coactivator activity. Methylation is required for its role in the regulation of pre-mRNA alternative splicing. {ECO:0000269 PubMed:10381882, ECO:0000269 PubMed:11701890, ECO:0000269 PubMed:11747826, ECO:0000269 PubMed:11751582, ECO:0000269 PubMed:11850402, ECO:0000269 PubMed:12237300, ECO:0000269 PubMed:12498683, ECO:0000269 PubMed:12756295, ECO:0000269 PubMed:15339660, ECO:0000269 PubMed:15616592, ECO:0000269 PubMed:21138967}.
Ptm: Phosphorylation at Ser-217 is strongly increased during mitosis, and decreases rapidly to a very low, basal level after entry into the G1 phase of the cell cycle (By similarity). Phosphorylation at Ser-217 interferes with S-adenosyl-L-methionine binding and strongly reduces methyltransferase activity. Phosphorylation at Ser-217 may promote cytosolic location. {ECO:0000250, ECO:0000269 PubMed:19843527}.
Similarity: Belongs to the class I-like SAM-binding methyltransferase superfamily. Protein arginine N- methyltransferase family. {ECO:0000255 PROSITE-ProRule:PRU01015}.
Similarity: Contains 1 SAM-dependent MTase PRMT-type domain. {ECO:0000255 PROSITE-ProRule:PRU01015}.
Subcellular Location: Nucleus. Cytoplasm. Note=Mainly nuclear during the G1, S and G2 phases of the cell cycle. Cytoplasmic during mitosis, after breakup of the nuclear membrane (By similarity). {ECO:0000250}.
Subunit: Homodimer. Interacts with NR1H4. Interacts with SNRPC (By similarity). Interacts with the C-terminus of NCOA2/GRIP1, NCO3/ACTR and NCOA1/SRC1. Part of a complex consisting of CARM1, EP300/P300 and NCOA2/GRIP1. Interacts with FLII, TP53, myogenic factor MEF2, EP300/P300, TRIM24, CREBBP and CTNNB1. Interacts with RELA. Identified in a complex containing CARM1, TRIM24 and NCOA2/GRIP1. Interacts with NCOA3/SRC3. {ECO:0000250, ECO:0000269 PubMed:10381882, ECO:0000269 PubMed:11701890, ECO:0000269 PubMed:11713257, ECO:0000269 PubMed:11983685, ECO:0000269 PubMed:11997499, ECO:0000269 PubMed:14966289, ECO:0000269 PubMed:15186775, ECO:0000269 PubMed:15616592, ECO:0000269 PubMed:16322096, ECO:0000269 PubMed:17882261, ECO:0000269 PubMed:19843527, ECO:0000269 PubMed:19897492}.
Tissue Specificity: Ubiquitously expressed. Within the brain, present in proliferating cells from lateral ventricular zone and dentate gyrus (at protein level). {ECO:0000269 PubMed:10381882, ECO:0000269 PubMed:16508003}.
Reactome pathways: Activation of gene expression by SREBF (SREBP); PPARA activates gene expression; Transcriptional regulation of white adipocyte differentiation
GO function: histone methyltransferase activity (IDA); histone methyltransferase activity (H3-R17 specific) (IDA); ligand-dependent nuclear receptor transcription coactivator activity (IDA); lysine-acetylated histone binding (IDA); protein-arginine N-methyltransferase activity (IDA); protein-arginine omega-N asymmetric methyltransferase activity (IDA); protein homodimerization activity (IPI); protein methyltransferase activity (IDA); transcription coactivator activity (IDA); transcription regulatory region DNA binding (IMP)
GO process: endochondral bone morphogenesis (IMP); histone arginine methylation (IDA); histone H3-R17 methylation (IDA); histone H3-R2 methylation (IEA); histone methylation (IDA); intracellular estrogen receptor signaling pathway (IGI); intracellular steroid hormone receptor signaling pathway (IDA); negative regulation of protein binding (IDA); pathogenesis (IEA); peptidyl-arginine methylation, to asymmetrical-dimethyl arginine (IDA); peptidyl-arginine N-methylation (IDA); positive regulation of cell proliferation (IMP); positive regulation of fat cell differentiation (IMP); protein methylation (IMP); regulation of growth plate cartilage chondrocyte proliferation (IMP); regulation of intracellular estrogen receptor signaling pathway (IDA); regulation of transcription, DNA-templated (IDA); response to cAMP (IEA); transcription, DNA-templated (IEA)
GO component: cytosol (IDA); nucleus (IDA)
Domains: Histone-arginine methyltransferase CARM1, N-terminal; Protein arginine N-methyltransferase; S-adenosyl-L-methionine-dependent methyltransferase